ZGPAT: pathway-derived functional interactions
Reactome functional interaction network. Organism: Homo sapiens.

ZGPAT is acted on by [expression control] RXRA.